# POU4F1
Type: protein
Organism: Homo sapiens
Identifier: Q01851
Protein name: POU domain, class 4, transcription factor 1

Targets:
- POU4F1 up-regulates the activity of ESR1 by binding. PMID 9448000
- POU4F1 increases the expression of SCN9A by transcriptional regulation (indirect). PMID 24493753